A KEGG ortholog group

[Reactions catalysed]
  Hydroxyproline <=> cis-4-Hydroxy-D-proline (R03296)

[Pathways]
  D-Amino acid metabolism (map00470)
  Metabolic pathways (map01100)

[Modules]
  Hydroxyproline degradation, trans-4-hydroxy-L-proline => 2-oxoglutarate (M00948)

[Functional classification]
  Enzymes > 5. Isomerases > 5.1  Racemases and epimerases > 5.1.1  Acting on amino acids and derivatives > 5.1.1.8  this ortholog

Name of this ortholog: 4-hydroxyproline epimerase
KEGG ortholog K12658
Symbol: lhpA
EC: 5.1.1.8

[Genes in model organisms]
  Pseudomonas aeruginosa PAO1: PA1268

[Cross-references]
  COG: COG3938
  GO: 0047580

[References]
  Goytia M et al. Molecular and structural discrimination of proline racemase and hydroxyproline-2-epimerase from nosocomial and bacterial pathogens. PLoS One 2:e885 (2007) doi:10.1371/journal.pone.0000885
